Cyclosporine
Xenopus laevis, Comparative Toxicogenomics Database, MeSH D016572

Effects on cell and tissue processes:
- Cyclosporine inhibits the reaction [Triiodothyronine results in increased apoptotic process], in Intestines, Epithelial Cells (PMID 9212079)
